MNXR120650: reaction in the MetaNetX namespace

Reaction: 3,6-dichloro-3a-methyl-dihydro-3H-furo[3,2-b]furan-2,5-dione (MNXM164202) = 2 H(+) (MNXM1) + chloride (MNXM735978) + 2-chloro-3-methyl-dienelactone (MNXM8054)
Mass and charge balanced.
Compounds:
- 3,6-dichloro-3a-methyl-dihydro-3H-furo[3,2-b]furan-2,5-dione (MNXM164202; metacycM:CPD-18472), C7H6Cl2O4, charge 0, SMILES CC12OC(=O)C(Cl)C1OC(=O)C2Cl
- H(+) (MNXM1; mnx:PROTON), H, charge 1, SMILES [H+]
- chloride (MNXM735978; chebi:17996), Cl, charge -1, SMILES [Cl-]
- 2-chloro-3-methyl-dienelactone (MNXM8054; metacycM:CPD-10848), C7H4ClO4, charge -1, SMILES CC1=C(Cl)C(=O)O/C1=C/C(=O)[O-]

The same reaction in each source database:
- MetaCyc RXN-17087: 3,6-dichloro-3a-methyl-dihydro-3H-furo[3,2-b]furan-2,5-dione => 2-chloro-3-methyl-dienelactone + chloride + 2 H+
- ModelSEED rxn40839: 3,6-dichloro-3a-methyl-dihydro-3H-furo[3,2-b]furan-2,5-dione = 2 H+ + Cl- + 2-chloro-3-methyl-dienelactone
